mTOR pathway in autism
published molecular map. Organism: Homo sapiens.

Interactions:
1. FMRP => PIKE (inhibited by FMRP)
2. PIKE => PI3K
3. PIP2 => PIP3 (catalysed by PI3K)
4. PIP3 => PIP2 (catalysed by PTEN gene)
5. PIP3 => PDK1
6. PDK1 => Akt
7. Akt => TSC (inhibited by Akt)
8. TSC => Rheb gene (inhibited by TSC)
9. Rheb gene => mTORC1
10. mTORC1 => S6K1
11. mTORC1 => eIF4E-BP1
12. Growth Factor => RAS
13. Growth Factor => PI3K
14. NF1 => RAS (inhibited by NF1)

Genes: PTEN

Small molecules and drugs: RAS, PI3K, FMRP, PIKE, PIP2, PIP3, PDK1, S6K1, Akt, eIF4E-BP1, NF1